Equation: S-(2-aminoethyl)-L-cysteine + NAD(+) = (4S)-5,6-dihydro-4H-1,3-thiazine-4-carboxylate + NH4(+) + NADH + 2 H(+)
Left side:
- S-(2-aminoethyl)-L-cysteine [L-thialysinium]: CHEBI:156132; formula C5H13N2O2S, charge 1; SMILES [NH3+]CCSC[C@H]([NH3+])C(=O)[O-]
- NAD(+) [NAD(1−)]: CHEBI:57540; formula C21H26N7O14P2, charge -1; SMILES NC(=O)c1ccc[n+]([C@@H]2O[C@H](COP(=O)([O-])OP(=O)([O-])OC[C@H]3O[C@@H](n4cnc5c(N)ncnc54)[C@H](O)[C@@H]3O)[C@@H](O)[C@H]2O)c1
Right side:
- (4S)-5,6-dihydro-4H-1,3-thiazine-4-carboxylate: CHEBI:156133; formula C5H6NO2S, charge -1; SMILES O=C([O-])[C@@H]1CCSC=N1
- NH4(+) [ammonium]: CHEBI:28938; formula H4N, charge 1; SMILES [NH4+]
- NADH [NADH(2−)]: CHEBI:57945; formula C21H27N7O14P2, charge -2; SMILES NC(=O)C1=CN([C@@H]2O[C@H](COP(=O)([O-])OP(=O)([O-])OC[C@H]3O[C@@H](n4cnc5c(N)ncnc54)[C@H](O)[C@@H]3O)[C@@H](O)[C@H]2O)C=CC1
- 2 x H(+) [hydron]: CHEBI:15378; formula H, charge 1; SMILES [H+]
Reaction SMILES (left to right): [NH3+]CCSC[C@H]([NH3+])C(=O)[O-].NC(=O)C1=CC=C[N+]([C@@H]2O[C@H](COP(=O)([O-])OP(=O)([O-])OC[C@H]3O[C@@H](N4C=NC5=C4N=CN=C5N)[C@H](O)[C@@H]3O)[C@@H](O)[C@H]2O)=C1>>[H][C@@]1(C(=O)[O-])CCSC=N1.[H][N+]([H])([H])[H].NC(=O)C1=CN([C@@H]2O[C@H](COP(=O)([O-])OP(=O)([O-])OC[C@H]3O[C@@H](N4C=NC5=C4N=CN=C5N)[C@H](O)[C@@H]3O)[C@@H](O)[C@H]2O)C=CC1.[H+].[H+]
Status: approved, chemically balanced.

Literature: PMID:14766574

Enzyme classification: EC 1.4.1.18, lysine 6-dehydrogenase
Gene Ontology function: GO:0050303 L-lysine 6-dehydrogenase activity
Comment: Multi-step reaction: RHEA:65196 + RHEA:65200.
Rhea entry RHEA:64800.
